Regulon: MOCO_RNA_motif regulon
Species: Haemophilus influenzae Rd KW20
Database: RegPrecise 3
Biological process: Molybdopterin biosynthesis; Molybdenum homeostasis
Effector: Molybdenum
Regulator family: RF01055
Regulog: MOCO_RNA_motif - Pasteurellales
Regulator type: RNA regulatory element
Size: 4 genes in 1 operons
Method: comparative genomics reconstruction; positions are relative to the first gene's start codon

Regulated operons:
Operon moaA-moaC-moaD-moaE
  Element: ATTTAACGCATAACT... at -130 (score 83.3)
  moaA (HI1676): Molybdenum cofactor biosynthesis protein MoaA
  moaC (HI1675): Molybdenum cofactor biosynthesis protein MoaC
  moaD (HI1674): Molybdenum cofactor biosynthesis protein MoaD
  moaE (HI1673): Molybdenum cofactor biosynthesis protein MoaE
